# HPRT1
Organism: Homo sapiens
Identifier: P00492
Protein name: Hypoxanthine-guanine phosphoribosyltransferase

Regulation collected from pathway and interaction resources:
hsa-miR-125b targets the mRNA of HPRT1 [miRTarBase; PMID 37810145]
Small molecules without a cited paper, each acts on HPRT1: 667490 [CancerDrugsDB]
Binding partners, no direction known: HPRT1 [HINT, HPRD, HuRI, IntAct; PMID 10338013, 10360366, 15990111, 19527031, 23448281, 25494538, 25502805, 26368337, 28813147, 29161011, 35175749, 38651522, 8044844, 8312245, 11591653, 25416956, 31515488, 32296183]; NTAQ1 [HPRD, HuRI, IntAct, SPIKE; PMID 16189514, 19060904, 25416956, 31515488, 32296183, 17145710]; PRTFDC1 [HINT, HPRD, HuRI, IntAct, SPIKE; PMID 25910212, 33961781, 16189514, 25416956, 31515488, 32296183]; SDCBP [HuRI, IntAct; PMID 25416956, 31515488, 32296183]

Intercellular roles and location: intracellular